SPDYE2 (Homo sapiens): relations recorded in Comparative Toxicogenomics Database

SPDYE2 is affected by Lactic Acid [PMID 30851411]; acrolein [PMID 32699268]; acrylamide [PMID 32763439]; alpha-pinene [PMID 32699268]; cadmium atom [PMID 24376830]; cordycepin [PMID 34858524]; ozone [PMID 32699268]; volatile organic compound [PMID 32699268].